# 8-OH-DPAT
Type: chemical
Organism: Homo sapiens
Identifier: CHEBI:73364

Targets:
- 8-OH-DPAT (chemical) up-regulates the activity of HTR1A by chemical activation. PMID 9550290, PMID 9760039